Pathway: tricarboxylic acid cycle
Organism: Thiobacillus denitrificans (strain ATCC 25259 / T1)

Class: Carbohydrate metabolism

Sub-pathway: succinate from succinyl-CoA (ligase route)
Step 1 of 1: Succinate--CoA ligase [ADP-forming] subunit beta, gene sucC (Tbd_0805), UniProt Q3SKM1, EC 6.2.1.5
  succinyl-CoA + ADP + phosphate => succinate + ATP + CoA [RHEA:17661]
  succinyl-CoA + GDP + phosphate => GTP + succinate + CoA [RHEA:22120]
  Cofactors: Mg(2+)
  Evidence for the pathway: by sequence model
